Regulon: NadR regulon
Species: Salmonella typhimurium LT2
Database: RegPrecise 3
Biological process: NAD biosynthesis
Effector: NAD
Regulator family: NadR
Regulator locus tag: STM4580
Regulog: NadR - Enterobacteriales
Regulator type: Transcription factor
Regulation mode: repressor
Size: 4 genes in 3 operons
Method: comparative genomics reconstruction; positions are relative to the first gene's start codon

Regulated operons:
Operon nadB
  Site: TGTTTAGTAAATTAAACA at -24 (score 6.4)
  nadB (STM2641): L-aspartate oxidase (EC 1.4.3.16)
Operon nadA-pnuC
  Site: TGTTTAGCATATAAAACA at -90 (score 6.4)
  nadA (STM0756): Quinolinate synthetase (EC 4.1.99.-)
  pnuC (STM0757): Ribosyl nicotinamide transporter, PnuC-like
Operon pncB
  Site: TGTTTATTGTACTAAACG at -47 (score 5.9)
  pncB (STM1004): Nicotinate phosphoribosyltransferase (EC 2.4.2.11)
